LIN9 (lin-9 homolog (C. elegans))
Signalling relations curated in SPIKE. Organism: Homo sapiens.

Interacts with: E2F4 (IP) [PMID 17159899]; MYB (IP) [PMID 18548008]; MYBL2 (IP) [PMID 17159899]